alpha-D-Gal-(1->4)-alpha-Neu5Ac-(2->3)-beta-D-galactosyl-(1->3)-N-acetyl-alpha-D-galactosaminyl-PP-Und (cpd47270) in ModelSEED biochemistry

formula C86H139N2O30P2, charge -3, mass 1742.987; SMILES CC(=O)N[C@H]1[C@@H](OP(=O)([O-])OP(=O)([O-])OC/C=C(/C)CC/C=C(/C)CC/C=C(/C)CC/C=C(/C)CC/C=C(/C)CC/C=C(/C)CC/C=C(/C)CC/C=C(/C)CC/C=C(\C)CC/C=C(\C)CCC=C(C)C)O[C@H](CO)[C@H](O)[C@@H]1O[C@@H]1O[C@H](CO)[C@H](O)[C@H](O[C@]2(C(=O)[O-])C[C@H](O[C@H]3O[C@H](CO)[C@H](O)[C@H](O)[C@H]3O)[C@@H](NC(C)=O)[C@H]([C@H](O)[C@H](O)CO)O2)[C@H]1O; InChIKey RRPUJMMSBJKXKJ-ZUSCLZBRSA-K

Synonyms: alpha-D-galactopyranosyl-(1->4)-alpha-N-acetyl-neuraminosyl-((2->3)-beta-D-Gal-(1->3)-alpha-D-GalNAc-diphospho-ditrans,octacis-undecaprenol

MetaCyc CPD-23826

Formed in:
- UDP-D-galactopyranose + alpha-Neu5Ac-(2->3)-beta-D-Gal-(1->3)-alpha-D-GalNAc-PP-Und <=> UDP + H+ + alpha-D-Gal-(1->4)-alpha-Neu5Ac-(2->3)-beta-D-galactosyl-(1->3)-N-acetyl-alpha-D-galactosaminyl-PP-Und (rxn58479)
- H+ [outside] + alpha-D-Gal-(1->4)-alpha-Neu5Ac-(2->3)-beta-D-galactosyl-(1->3)-N-acetyl-alpha-D-galactosaminyl-PP-Und [inside] <=> H+ [inside] + alpha-D-Gal-(1->4)-alpha-Neu5Ac-(2->3)-beta-D-galactosyl-(1->3)-N-acetyl-alpha-D-galactosaminyl-PP-Und [outside] (rxn59249)
Consumed in:
- 2 Acetyl-CoA + alpha-D-Gal-(1->4)-alpha-Neu5Ac-(2->3)-beta-D-galactosyl-(1->3)-N-acetyl-alpha-D-galactosaminyl-PP-Und <=> 2 CoA + alpha-D-Gal-(1->4)-alpha-Neu5,7,9Ac3-(2->3)-beta-D-galactosyl-(1->3)-N-acetyl-alpha-D-galactosaminyl-PP-Und (rxn60492)